Possible Homo sapiens genes, matched automatically to the figure's text: VEGFC, IGF1, TNF

Caption: Schematic depiction of the underlying mechanisms by which VEGF-C-stimulated ADSCs alleviate chronic colitis via lymphangiogenesis and immunomodulatory effects. VEGF-C-stimulated ADSCs could simultaneously improve lymphatic drainage (“OUT”) and inhibit the inflammatory response (“IN”) by activating VEGF-C/VEGFR-3-dependent signals and suppressing the NF-κB pathway
Paper: ADSCs stimulated by VEGF-C alleviate intestinal inflammation via dual mechanisms of enhancing lymphatic drainage by a VEGF-C/VEGFR-3-dependent mechanism and inhibiting the NF-κB pathway by the secretome. Lei Zhang, et al. Stem Cell Res Ther. 2022;13:448. PMC9442958, F10
Pathway figure: ADSCs stimulated by VEGF-C alleviate intestinal inflammation via dual mechanisms of enhancing lymphatic drainage by a VEGF-C/VEGFR-3-dependent mechanism and inhibiting the NFKB pathway by the secretome
